rhto: Gluconeogenesis
Organism: Rhodotorula toruloides
71 reactions and 56 genes.

1. 3-methyl-2-oxobutanoate decarboxylase (r_0062), EC 4.1.1.-, 4.1.1.1, 4.1.1.43, 4.1.1.74
   3-methyl-2-oxobutanoate + H+ => carbon dioxide + isobutyraldehyde  (cytoplasm)
   Genes: RHTO_00098
   Note: Included by getModelFromHomology

2. aldehyde dehydrogenase (isobutyl alcohol, NAD) (r_0182), EC 1.1.1.-, 1.1.1.1, 1.1.1.284
   H+ + isobutyraldehyde + NADH => isobutanol + NAD  (cytoplasm)
   Genes: RHTO_03062 or RHTO_03098 or RHTO_03559
   Note: Included by getModelFromHomology

3. aldehyde dehydrogenase (isobutyl alcohol, NADP) (r_0184), EC 1.1.1.2
   H+ + isobutyraldehyde + NADPH => isobutanol + NADP(+)  (cytoplasm)
   Genes: RHTO_01922 or RHTO_01930 or RHTO_07249 or RHTO_07889
   Note: Included by getModelFromHomology

4. aldehyde dehydrogenase (acetaldehyde, NADP) (r_0173), EC 1.2.1.4
   acetaldehyde + H2O + NADP(+) => acetate + 2 H+ + NADPH  (cytoplasm)
   Genes: RHTO_04310 or RHTO_04425 or RHTO_05838
   Note: Included by getModelFromHomology

5. acetyl-CoA synthetase (r_0112), EC 6.2.1.1
   acetate + ATP + coenzyme A => acetyl-CoA + AMP + diphosphate  (cytoplasm)
   Genes: RHTO_08027
   Note: Included by getModelFromHomology

6. aldehyde dehydrogenase (indole-3-acetaldehyde, NADP) (r_0177), EC 1.2.1.4
   H2O + indol-3-ylacetaldehyde + NADP(+) => 2 H+ + indole-3-acetate + NADPH  (cytoplasm)
   Genes: RHTO_04310 or RHTO_04425 or RHTO_05838
   Note: Included by getModelFromHomology

7. 3-methyl-2-oxopentanoate decarboxylase (r_0064), EC 4.1.1.-, 4.1.1.1, 4.1.1.43, 4.1.1.74
   (S)-3-methyl-2-oxopentanoate + H+ => 2-methylbutanal + carbon dioxide  (cytoplasm)
   Genes: RHTO_00098
   Note: Included by getModelFromHomology

8. aldehyde dehydrogenase (2-methylbutanol, NAD) (r_0166), EC 1.1.1.-, 1.1.1.1, 1.1.1.284
   2-methylbutanal + H+ + NADH => 2-methylbutanol + NAD  (cytoplasm)
   Genes: RHTO_03062 or RHTO_03098 or RHTO_03559
   Note: Included by getModelFromHomology

9. aldehyde dehydrogenase (2-methylbutanol, NADP) (r_0168), EC 1.1.1.-, 1.1.1.2
   2-methylbutanal + H+ + NADPH => 2-methylbutanol + NADP(+)  (cytoplasm)
   Genes: RHTO_00641 or RHTO_01922 or RHTO_01930 or RHTO_03963 or RHTO_06555 or RHTO_07249 or RHTO_07889
   Note: Included by getModelFromHomology

10. 4-methyl-2-oxopentanoate decarboxylase (r_0072), EC 4.1.1.-
   4-methyl-2-oxopentanoate + H+ => 3-methylbutanal + carbon dioxide  (cytoplasm)
   Genes: RHTO_00098
   Note: Identified from homology to Yarrowia lipolytica

11. aldehyde dehydrogenase (isoamyl alcohol, NAD) (r_0179), EC 1.1.1.-, 1.1.1.1, 1.1.1.284
   3-methylbutanal + H+ + NADH => isoamylol + NAD  (cytoplasm)
   Genes: RHTO_03062 or RHTO_03098 or RHTO_03559
   Note: Included by getModelFromHomology

12. aldehyde dehydrogenase (isoamyl alcohol, NADP) (r_0181), EC 1.1.1.2
   3-methylbutanal + H+ + NADPH => isoamylol + NADP(+)  (cytoplasm)
   Genes: RHTO_01922 or RHTO_01930 or RHTO_07249 or RHTO_07889
   Note: Included by getModelFromHomology

13. acetyl-CoA synthetase nuclear (r_0114), EC 6.2.1.1
   acetate + ATP + coenzyme A => acetyl-CoA + AMP + diphosphate  (nucleus)
   Genes: RHTO_08027
   Note: Included by getModelFromHomology

14. mitochondrial alcohol dehydrogenase (r_0165), EC 1.1.1.1
   acetaldehyde + H+ + NADH => ethanol + NAD  (mitochondrion)
   Genes: RHTO_03062 or RHTO_03098 or RHTO_04708
   Note: Included by getModelFromHomology

15. aldehyde dehydrogenase (2-methylbutanol, NAD) (r_0167), EC 1.1.1.1
   2-methylbutanal + H+ + NADH => 2-methylbutanol + NAD  (mitochondrion)
   Genes: RHTO_03062 or RHTO_03098 or RHTO_04708
   Note: Included by getModelFromHomology

16. aldehyde dehydrogenase (2-phenylethanol, NAD) (r_0169), EC 1.1.1.-, 1.1.1.1, 1.1.1.284
   H+ + NADH + phenylacetaldehyde => 2-phenylethanol + NAD  (cytoplasm)
   Genes: RHTO_03062 or RHTO_03098 or RHTO_03559
   Note: Included by getModelFromHomology

17. aldehyde dehydrogenase (2-phenylethanol, NAD) (r_0170), EC 1.1.1.1
   H+ + NADH + phenylacetaldehyde => 2-phenylethanol + NAD  (mitochondrion)
   Genes: RHTO_03062 or RHTO_03098 or RHTO_04708
   Note: Included by getModelFromHomology

18. aldehyde dehydrogenase (2-phenylethanol, NADP) (r_0171), EC 1.1.1.2
   H+ + NADPH + phenylacetaldehyde => 2-phenylethanol + NADP(+)  (cytoplasm)
   Genes: RHTO_01922 or RHTO_01930 or RHTO_07249 or RHTO_07889
   Note: Included by getModelFromHomology

19. aldehyde dehydrogenase (3-aminopropanal, NAD) (r_0172), EC 1.2.1.3
   3-aminopropanal + H2O + NAD => beta-alanine + 2 H+ + NADH  (cytoplasm)
   Genes: RHTO0S_21e01882g or RHTO_04310 or RHTO_04425 or RHTO_05680 or RHTO_05838
   Note: Included by getModelFromHomology

20. aldehyde dehydrogenase (acetylaldehyde, NAD) (r_0174), EC 1.2.1.5
   acetaldehyde + H2O + NAD => acetate + 2 H+ + NADH  (mitochondrion)
   Genes: RHTO_02062 or RHTO_04310 or RHTO_04425 or RHTO_05838
   Note: Included by getModelFromHomology

21. acetyl-CoA synthetase (r_0113), EC 6.2.1.1
   acetate + ATP + coenzyme A => acetyl-CoA + AMP + diphosphate  (mitochondrion)
   Genes: RHTO_08027
   Note: Included by getModelFromHomology

22. aldehyde dehydrogenase (acetylaldehyde, NADP) (r_0175), EC 1.2.1.5
   acetaldehyde + H2O + NADP(+) => acetate + 2 H+ + NADPH  (mitochondrion)
   Genes: RHTO_02062 or RHTO_04310 or RHTO_04425 or RHTO_05838
   Note: Included by getModelFromHomology

23. aldehyde dehydrogenase (indole-3-acetaldehyde, NAD) (r_0176), EC 1.2.1.5
   H2O + indol-3-ylacetaldehyde + NAD => 2 H+ + indole-3-acetate + NADH  (mitochondrion)
   Genes: RHTO_02062 or RHTO_04310 or RHTO_04425 or RHTO_05838
   Note: Included by getModelFromHomology

24. aldehyde dehydrogenase (indole-3-acetaldehyde, NADP) (r_0178), EC 1.2.1.5
   H2O + indol-3-ylacetaldehyde + NADP(+) => 2 H+ + indole-3-acetate + NADPH  (mitochondrion)
   Genes: RHTO_02062 or RHTO_04310 or RHTO_04425 or RHTO_05838
   Note: Included by getModelFromHomology

25. aldehyde dehydrogenase (isoamyl alcohol, NAD) (r_0180), EC 1.1.1.1
   3-methylbutanal + H+ + NADH => isoamylol + NAD  (mitochondrion)
   Genes: RHTO_03062 or RHTO_03098 or RHTO_04708
   Note: Included by getModelFromHomology

26. aldehyde dehydrogenase (isobutyl alcohol, NAD) (r_0183), EC 1.1.1.1
   H+ + isobutyraldehyde + NADH => isobutanol + NAD  (mitochondrion)
   Genes: RHTO_03062 or RHTO_03098 or RHTO_04708
   Note: Included by getModelFromHomology

27. aldehyde dehydrogenase (phenylacetaldehyde, NAD) (r_0185), EC 1.2.1.3
   H2O + NAD + phenylacetaldehyde => 2 H+ + NADH + phenylacetic acid  (cytoplasm)
   Genes: RHTO_04310 or RHTO_04425 or RHTO_05838
   Note: Included by getModelFromHomology

28. aldehyde dehydrogenase (tryptophol, NAD) (r_0187), EC 1.1.1.1
   H+ + indol-3-ylacetaldehyde + NADH => NAD + tryptophol  (mitochondrion)
   Genes: RHTO_03062 or RHTO_03098 or RHTO_04708
   Note: Included by getModelFromHomology

29. Aminobutyraldehyde dehydrogenase (r_0201), EC 1.2.1.5
   4-aminobutanal + H2O + NAD => gamma-aminobutyrate + 2 H+ + NADH  (mitochondrion)
   Genes: RHTO_02062 or RHTO_04310 or RHTO_04425 or RHTO_05838
   Note: Included by getModelFromHomology

30. D-fructose 1-phosphate D-glyceraldehyde-3-phosphate-lyase (r_0322), EC 4.1.2.13
   D-fructose 1-phosphate <=> D-glyceraldehyde + dihydroxyacetone phosphate  (cytoplasm)
   Genes: RHTO_03043
   Note: Included by getModelFromHomology

31. fructose-bisphosphate aldolase (r_0450), EC 4.1.2.13
   D-fructose 1,6-bisphosphate <=> dihydroxyacetone phosphate + glyceraldehyde 3-phosphate  (cytoplasm)
   Genes: RHTO_03043
   Note: Included by getModelFromHomology

32. sedoheptulose 1,7-bisphosphate D-glyceraldehyde-3-phosphate-lyase (r_0990), EC 4.1.2.13
   sedoheptulose 1,7-bisphosphate <=> D-erythrose 4-phosphate + dihydroxyacetone phosphate  (cytoplasm)
   Genes: RHTO_03043
   Note: Included by getModelFromHomology

33. triose-phosphate isomerase (r_1054), EC 5.3.1.1
   dihydroxyacetone phosphate <=> glyceraldehyde 3-phosphate  (cytoplasm)
   Genes: RHTO_01329
   Note: Included by getModelFromHomology

34. glyceraldehyde-3-phosphate dehydrogenase (r_0486), EC 1.2.1.12
   glyceraldehyde 3-phosphate + NAD + phosphate <=> 1,3-bisphospho-D-glycerate + H+ + NADH  (cytoplasm)
   Genes: RHTO0S_19e00408g or RHTO_01292 or RHTO_03746
   Note: Included by getModelFromHomology

35. diphosphoglyceromutase (r_0356), EC 5.4.2.11
   1,3-bisphospho-D-glycerate <=> 2,3-bisphospho-D-glyceric acid + H+  (cytoplasm)
   Genes: RHTO_04793 or RHTO_07773
   Note: Included by getModelFromHomology

36. phosphoglycerate kinase (r_0892), EC 2.7.2.3
   1,3-bisphospho-D-glycerate + ADP <=> 3-phosphonato-D-glycerate(3-) + ATP  (cytoplasm)
   Genes: RHTO0S_30e00254g or RHTO_00033
   Note: Included by getModelFromHomology

37. phosphoglycerate mutase (r_0893), EC 5.4.2.11
   3-phosphonato-D-glycerate(3-) <=> 2-phospho-D-glyceric acid  (cytoplasm)
   Genes: RHTO_04793 or RHTO_07535 or RHTO_07773
   Note: Included by getModelFromHomology

38. enolase (r_0366), EC 4.2.1.11
   2-phospho-D-glyceric acid <=> H2O + phosphoenolpyruvate  (cytoplasm)
   Genes: RHTO_00323
   Note: Included by getModelFromHomology

39. pyruvate kinase (r_0962), EC 2.7.1.40
   ADP + H+ + phosphoenolpyruvate => ATP + pyruvate  (cytoplasm)
   Genes: RHTO_01610
   Note: Included by getModelFromHomology

40. pyruvate decarboxylase (r_0959), EC 4.1.1.-, 4.1.1.1, 4.1.1.43, 4.1.1.74
   H+ + pyruvate => acetaldehyde + carbon dioxide  (cytoplasm)
   Genes: RHTO_00098
   Note: Included by getModelFromHomology

41. acetaldehyde condensation (r_0095), EC 4.1.1.-, 4.1.1.1, 4.1.1.43, 4.1.1.74
   2 acetaldehyde => (R)-acetoin  (cytoplasm)
   Genes: RHTO_00098
   Note: Included by getModelFromHomology

42. pyruvate decarboxylase (acetoin-forming) (r_0960), EC 4.1.1.-, 4.1.1.1, 4.1.1.43, 4.1.1.74
   acetaldehyde + H+ + pyruvate => (R)-acetoin + carbon dioxide  (cytoplasm)
   Genes: RHTO_00098
   Note: Included by getModelFromHomology

43. alcohol dehydrogenase, (acetaldehyde to ethanol) (r_2115), EC 1.1.1.1
   acetaldehyde + H+ + NADH => ethanol + NAD  (cytoplasm)
   Genes: RHTO_03062 or RHTO_03098
   Note: Included by getModelFromHomology

44. alcohol dehydrogenase (ethanol to acetaldehyde) (r_0163), EC 1.1.1.1
   ethanol + NAD => acetaldehyde + H+ + NADH  (cytoplasm)
   Genes: RHTO_00513 or RHTO_00517 or RHTO_03062 or RHTO_03098
   Note: Included by getModelFromHomology

45. acetaldehyde dehydrogenase (r_2116), EC 1.2.1.3
   acetaldehyde + H2O + NAD => acetate + H+ + NADH  (cytoplasm)
   Genes: RHTO0S_21e01882g or RHTO_02062 or RHTO_04310 or RHTO_04425 or RHTO_05680 or RHTO_05838
   Note: Included by getModelFromHomology

46. formaldehyde dehydrogenase (r_0443), EC 1.1.1.-, 1.1.1.1, 1.1.1.284
   formaldehyde + glutathione + NAD => H+ + NADH + S-formylglutathione  (cytoplasm)
   Genes: RHTO_03559
   Note: Included by getModelFromHomology

47. glycine cleavage system (r_0501), EC 1.4.4.2, 1.8.1.4, 2.1.2.10
   L-glycine + NAD + THF => 5,10-methylenetetrahydrofolate + ammonium + carbon dioxide + NADH  (mitochondrion)
   Genes: RHTO_02808 and RHTO_01709 and RHTO_07893 and RHTO_06925
   Note: Included by getModelFromHomology

48. hexokinase (D-fructose:ATP) (r_0533), EC 2.7.1.1
   ATP + D-fructose => ADP + D-fructose 6-phosphate + H+  (cytoplasm)
   Genes: RHTO_06072 or RHTO_06870
   Note: Included by getModelFromHomology

49. glucose-6-phosphate isomerase (r_0467), EC 5.3.1.9
   D-glucose 6-phosphate <=> D-fructose 6-phosphate  (cytoplasm)
   Genes: RHTO_04058
   Note: Included by getModelFromHomology

50. phosphofructokinase (r_0886), EC 2.7.1.11
   ATP + D-fructose 6-phosphate => ADP + D-fructose 1,6-bisphosphate + H+  (cytoplasm)
   Genes: RHTO_00494
   Note: Included by getModelFromHomology

51. fructose-bisphosphatase (r_0449), EC 3.1.3.11
   D-fructose 1,6-bisphosphate + H2O => D-fructose 6-phosphate + phosphate  (cytoplasm)
   Genes: RHTO_03046
   Note: Included by getModelFromHomology

52. hexokinase (D-glucose:ATP) (r_0534), EC 2.7.1.1, 2.7.1.2
   ATP + D-glucose => ADP + D-glucose 6-phosphate + H+  (cytoplasm)
   Genes: RHTO_06072 or RHTO_06870
   Note: Included by getModelFromHomology

53. phosphoglucomutase (r_0888), EC 5.4.2.2
   D-glucose 6-phosphate <=> D-glucose 1-phosphate  (cytoplasm)
   Genes: RHTO_07820
   Note: Included by getModelFromHomology

54. hexokinase (D-mannose:ATP) (r_0535), EC 2.7.1.1
   ATP + D-mannose => ADP + D-mannose 6-phosphate + H+  (cytoplasm)
   Genes: RHTO_06072 or RHTO_06870
   Note: Included by getModelFromHomology

55. indole-3-pyruvate decarboxylase (r_0567), EC 4.1.1.-, 4.1.1.1, 4.1.1.43, 4.1.1.74
   H+ + indole-3-pyruvate => carbon dioxide + indol-3-ylacetaldehyde  (cytoplasm)
   Genes: RHTO_00098
   Note: Included by getModelFromHomology

56. aldehyde dehydrogenase (tryptophol, NAD) (r_0186), EC 1.1.1.-, 1.1.1.1, 1.1.1.284
   H+ + indol-3-ylacetaldehyde + NADH => NAD + tryptophol  (cytoplasm)
   Genes: RHTO_03062 or RHTO_03098 or RHTO_03559
   Note: Included by getModelFromHomology

57. phosphoenolpyruvate carboxykinase (r_0884), EC 4.1.1.49
   ATP + oxaloacetate => ADP + carbon dioxide + phosphoenolpyruvate  (cytoplasm)
   Genes: RHTO_07480
   Note: Included by getModelFromHomology

58. phosphopentomutase (r_0907), EC 5.4.2.2, 5.4.2.7
   alpha-D-ribose 1-phosphate(2-) <=> ribose-5-phosphate  (cytoplasm)
   Genes: RHTO_01766 or RHTO_07820
   Note: Included by getModelFromHomology

59. pyruvate dehydrogenase (r_0961), EC 1.2.4.1, 1.8.1.4, 2.3.1.12
   coenzyme A + NAD + pyruvate => acetyl-CoA + carbon dioxide + NADH  (mitochondrion)
   Genes: (RHTO_07250 and RHTO_01852 and RHTO_07893 and RHTO_01754 and RHTO_03543) or RHTO_03059
   Note: Included by getModelFromHomology

60. tetrahydrofolate aminomethyltransferase (r_1030), EC 1.4.4.2, 1.8.1.4, 2.1.2.10
   5,10-methenyl-THF + H2O => 5-formyltetrahydrofolic acid + H+  (mitochondrion)
   Genes: RHTO_02808 and RHTO_01709 and RHTO_07893 and RHTO_06925
   Note: Included by getModelFromHomology

61. UDPglucose 4-epimerase (r_1070), EC 5.1.3.2, 5.1.3.3
   UDP-D-glucose <=> UDP-D-galactose  (cytoplasm)
   Genes: RHTO_00391 or RHTO_03041
   Note: Included by getModelFromHomology

62. glycine-cleavage complex (lipoamide) (r_0504), EC 1.4.4.2, 1.8.1.4, 2.1.2.10
   H+ + L-glycine + lipoamide => carbon dioxide + S(8)-aminomethyldihydrolipoamide  (mitochondrion)
   Genes: RHTO_02808 and RHTO_01709 and RHTO_07893 and RHTO_06925
   Note: Included by getModelFromHomology

63. glycine-cleavage system (lipoamide) (r_0509), EC 1.4.4.2, 1.8.1.4, 2.1.2.10
   S(8)-aminomethyldihydrolipoamide + THF => 5,10-methylenetetrahydrofolate + ammonium + dihydrolipoamide  (mitochondrion)
   Genes: RHTO_02808 and RHTO_01709 and RHTO_07893 and RHTO_06925
   Note: Included by getModelFromHomology

64. glycine-cleavage complex (lipoamide) (r_0505), EC 1.2.4.2, 1.4.4.2, 1.8.1.4, 2.1.2.10, 2.3.1.61
   dihydrolipoamide + NAD => H+ + lipoamide + NADH  (mitochondrion)
   Genes: (RHTO_02312 and RHTO_07893 and RHTO_04225) or (RHTO_02312 and RHTO_07893 and RHTO_07860) or (RHTO_02808 and RHTO_01709 and RHTO_07893 and RHTO_06925) or RHTO_07860
   Note: Included by getModelFromHomology

65. oxoglutarate dehydrogenase (lipoamide) (r_0832), EC 1.2.4.2, 1.8.1.4, 2.3.1.61
   2-oxoglutarate + H+ + lipoamide => carbon dioxide + S(8)-succinyldihydrolipoamide  (mitochondrion)
   Genes: (RHTO_02312 and RHTO_07893 and RHTO_04225) or (RHTO_02312 and RHTO_07893 and RHTO_07860) or RHTO_07860
   Note: Included by getModelFromHomology

66. oxoglutarate dehydrogenase (dihydrolipoamide S-succinyltransferase) (r_0831), EC 1.2.4.2, 1.8.1.4, 2.3.1.61
   coenzyme A + S(8)-succinyldihydrolipoamide => dihydrolipoamide + succinyl-CoA  (mitochondrion)
   Genes: (RHTO_02312 and RHTO_07893 and RHTO_04225) or (RHTO_02312 and RHTO_07893 and RHTO_07860) or RHTO_07860
   Note: Included by getModelFromHomology

67. glycine-cleavage complex (lipoylprotein) (r_0506), EC 1.4.4.2, 1.8.1.4, 2.1.2.10
   H+ + L-glycine + lipoylprotein => carbon dioxide + S(8)-aminomethyldihydrolipoylprotein  (mitochondrion)
   Genes: RHTO_02808 and RHTO_01709 and RHTO_07893 and RHTO_06925
   Note: Included by getModelFromHomology

68. glycine-cleavage complex (lipoylprotein) (r_0507), EC 1.4.4.2, 1.8.1.4, 2.1.2.10
   S(8)-aminomethyldihydrolipoylprotein + THF => 5,10-methylenetetrahydrofolate + ammonium + dihydrolipoylprotein  (mitochondrion)
   Genes: RHTO_02808 and RHTO_01709 and RHTO_07893 and RHTO_06925
   Note: Included by getModelFromHomology

69. glycine-cleavage complex (lipoylprotein) (r_0508), EC 1.4.4.2, 1.8.1.4, 2.1.2.10
   dihydrolipoylprotein + NAD => H+ + lipoylprotein + NADH  (mitochondrion)
   Genes: RHTO_02808 and RHTO_01709 and RHTO_07893 and RHTO_06925
   Note: Included by getModelFromHomology

70. phosphofructokinase (s7p) (r_0887), EC 2.7.1.11
   ATP + sedoheptulose 7-phosphate => ADP + H+ + sedoheptulose 1,7-bisphosphate  (cytoplasm)
   Genes: RHTO_00494
   Note: Included by getModelFromHomology

71. sedoheptulose bisphosphatase (r_2126), EC 3.1.3.37
   sedoheptulose 1,7-bisphosphate => phosphate + sedoheptulose 7-phosphate  (cytoplasm)
   Genes: RHTO_05036
   Note: Included by getModelFromHomology

Genes: RHTO_00098, RHTO_08027, RHTO_00513, RHTO_00517, RHTO_03062, RHTO_03098, RHTO_04708, RHTO_03559, RHTO_00641, RHTO_01922, RHTO_01930, RHTO_03963, RHTO_06555, RHTO_07249, RHTO_07889, RHTO0S_21e01882g, RHTO_04310, RHTO_04425, RHTO_05680, RHTO_05838, RHTO_02062, RHTO_03043, RHTO_04793, RHTO_07773, RHTO_00323, RHTO_03046, RHTO_04058, RHTO0S_19e00408g, RHTO_01292, RHTO_03746, RHTO_02808, RHTO_01709, RHTO_07893, RHTO_06925, RHTO_02312, RHTO_04225, RHTO_07860, RHTO_06072, RHTO_06870, RHTO_07480, RHTO_00494, RHTO_07820, RHTO0S_30e00254g, RHTO_00033, RHTO_07535, RHTO_01766, RHTO_07250, RHTO_01852, RHTO_01754, RHTO_03543, RHTO_03059, RHTO_01610, RHTO_01329, RHTO_00391, RHTO_03041, RHTO_05036